Pathway figure: Synthetic pathway to obtain selenouridine-containing oligonucleotides
Paper: Sweet Selenium: Synthesis and Properties of Selenium-Containing Sugars and Derivatives. Francesca Mangiavacchi, et al. Pharmaceuticals (Basel). 2020 Sep;13(9):211. PMC7558951, SF24
